MNXR184540: fatty aldehyde dehydrogenase

Reaction: NADH + Higher fatty acid = Long-chain aldehyde + NAD(+) + H2O
Not balanced or not checked.
Compounds:
- NADH (MNXM10; chebi:57945), C21H27N7O14P2, charge -2, SMILES NC(=O)C1=CN([C@@H]2O[C@H](COP(=O)([O-])OP(=O)([O-])OC[C@H]3O[C@@H](N4C=NC5=C4N=CN=C5N)[C@H](O)[C@@H]3O)[C@@H](O)[C@H]2O)C=CC1
- Higher fatty acid (MNXM726859; seedM:cpd00487), C3H5O2*, charge 0, SMILES [*]CCC(=O)O
- Long-chain aldehyde (MNXM726975; seedM:cpd11709), C3H5O*, charge 0, SMILES [*]CCC=O
- NAD(+) (MNXM8; chebi:57540), C21H26N7O14P2, charge -1, SMILES NC(=O)C1=CC=C[N+]([C@@H]2O[C@H](COP(=O)([O-])OP(=O)([O-])OC[C@H]3O[C@@H](N4C=NC5=C4N=CN=C5N)[C@H](O)[C@@H]3O)[C@@H](O)[C@H]2O)=C1
- H2O (WATER; mnx:WATER), H2O, charge 0, SMILES [H]O[H]

The same reaction in each source database:
- ModelSEED rxn42318 (fatty aldehyde dehydrogenase): H2O + NAD + Long-chain aldehyde = NADH + 2 H+ + Higher fatty acid
